Type: complex
Organism: Homo sapiens

Curated causal relations that act on it:
1. H2AC4 (Histone H2A type 1-B/E) is a component of [this complex].
  Evidence (PMID 21812398; in vitro): The elemental repeating unit of chromatin is the nucleosome core particle (NCP), which consists of 146 base pairs of DNA wrapped in 1.65 left-handed superhelical turns around the histone octamer. The histone octamer comprises two each of the core histones, H2A, H2B, H3 and H4, which form two H2A/H2B dimers and an H3/H4 tetramer, respectively, in the NCP.
2. H2BC11 (Histone H2B type 1-J) is a component of [this complex].
  Evidence (PMID 21812398; in vitro): The elemental repeating unit of chromatin is the nucleosome core particle (NCP), which consists of 146 base pairs of DNA wrapped in 1.65 left-handed superhelical turns around the histone octamer. The histone octamer comprises two each of the core histones, H2A, H2B, H3 and H4, which form two H2A/H2B dimers and an H3/H4 tetramer, respectively, in the NCP.
3. H3C1 (Histone H3.1) is a component of [this complex].
  Evidence (PMID 21812398; in vitro): The elemental repeating unit of chromatin is the nucleosome core particle (NCP), which consists of 146 base pairs of DNA wrapped in 1.65 left-handed superhelical turns around the histone octamer. The histone octamer comprises two each of the core histones, H2A, H2B, H3 and H4, which form two H2A/H2B dimers and an H3/H4 tetramer, respectively, in the NCP.
4. H4C1 (Histone H4) is a component of [this complex].
  Evidence (PMID 21812398; in vitro): The elemental repeating unit of chromatin is the nucleosome core particle (NCP), which consists of 146 base pairs of DNA wrapped in 1.65 left-handed superhelical turns around the histone octamer. The histone octamer comprises two each of the core histones, H2A, H2B, H3 and H4, which form two H2A/H2B dimers and an H3/H4 tetramer, respectively, in the NCP.
5. Histone H2A (protein family: H2AC4, H2AZ1, H2AC11, H2AB1, H2AB2, H2AX, H2AC7, H2AC20, H2AC18, H2AZ2, H2AW, H2AC21, H2AC6, H2AC12, H2AC1, H2AC14, H2AJ) is a component of [this complex].
  Evidence (PMID 21812398; in vitro): The elemental repeating unit of chromatin is the nucleosome core particle (NCP), which consists of 146 base pairs of DNA wrapped in 1.65 left-handed superhelical turns around the histone octamer. The histone octamer comprises two each of the core histones, H2A, H2B, H3 and H4, which form two H2A/H2B dimers and an H3/H4 tetramer, respectively, in the NCP.

Regulated entity: Nucleosome_H3.1 variant
Identifier: SIGNOR-C324
Members: H2AC4, H2BC11, H4C1, H3C1, Histone H2A